Organism: Homo sapiens
Source: CellChatDB v2

Ligand -> receptor pairs (+ joins subunits):
NPNT+FRAS1+FREM1 -> ITGA8+ITGB1 (ecm-receptor; KEGG: hsa04512)
NPNT+FRAS1+FREM2 -> ITGA8+ITGB1 (ecm-receptor; KEGG: hsa04512)

Ligand-side genes: FRAS1 (Extracellular matrix organizing protein FRAS1); FREM1 (FRAS1-related extracellular matrix protein 1); FREM2 (FRAS1-related extracellular matrix protein 2); NPNT (Nephronectin)
Receptor genes: ITGA8 (Integrin alpha-8); ITGB1 (Integrin beta-1)

Signalling family: NPNT signalling